Hepcidin as therapy for primary and secondary iron overload disorders: pre-clinical models and approaches
Modulation of hepcidin as therapy for primary and secondary iron overload disorders: pre-clinical models and approaches. Paul J. Schmidt, et al. Hematol Oncol Clin North Am. ;28(2):387-401. PMC3942790, F2

Hepcidin expression is increased in response to elevated iron and decreased due to ineffective erythropoiesis, such as is found in β-thalassemia intermedia. Mutations in the classic hereditary hemochromatosis gene (HFE) and hemojuvelin (HJV) cause hereditary hemochromatosis. HJV, a bone morphogenetic protein (BMP) co-receptor, plays a central role in hepcidin regulation through a SMAD signaling cascade. BMP6 expression increases with elevated iron conditions and acts as a ligand, binding to HJV and initiating hepcidin expression. Diferric transferrin (TF-Fe) displaces HFE from transferrin receptor-1 (TFR1) likely leading to interaction with the HJV/BMP receptor complex, or a possibly separate signaling pathway. The membrane-bound serine protease TMPRSS6 cleaves HJV from the cell surface, forming a soluble protein (sHJV).

Automatic matches of the figure's words to Homo sapiens gene names (unchecked): BMP6, HFE, HJV, TMPRSS6
